MNXR204959: reaction in the MetaNetX namespace

Reaction: glycyl-L-asparagine [side 1] = glycyl-L-asparagine [side 2]
Mass and charge balanced. Transport between compartments.
Compounds:
- glycyl-L-asparagine (MNXM1370105; chebi:74391), C6H11N3O4, charge 0, SMILES NC(=O)C[C@H](NC(=O)C[NH3+])C(=O)[O-]

The same reaction in each source database:
- VMH GLYASNtex: Glycyl-L-asparagine [extracellular] => Glycyl-L-asparagine [periplasm]
